# Tromethamine
KEGG compound C07182
Also called: 2-Amino-2-(hydroxymethyl)-1,3-propanediol; Trometamol

Properties
- Formula: C4H11NO3
- Exact mass: 121.0739
- Mol weight: 121.14

Comment
- Same as: D00396

Cross-references
- CAS: 77-86-1
- PubChem: 9391
- ChEBI: 9754
- PDB-CCD: TRS[PDBj]
- J-GLOBAL: J4.214E
